Pathway: tRNA modification
Organism: Buchnera aphidicola subsp. Acyrthosiphon pisum (strain Tuc7)

Class: tRNA modification

Member: Sulfur carrier protein TusA, gene tusA (BUAPTUC7_441), UniProt B8D7X7
  Location: Cytoplasm
  Function: Sulfur carrier protein involved in sulfur trafficking in the cell. Part of a sulfur-relay system required for 2-thiolation during synthesis of 2-thiouridine of the modified wobble base 5-methylaminomethyl-2-thiouridine (mnm(5)s(2)U) in tRNA. Interacts with IscS and stimulates its cysteine desulfurase activity. Accepts an activated sulfur from IscS, which is then transferred to TusD, and thus determines the direction of sulfur flow from IscS to 2-thiouridine formation. Also appears to be involved in sulfur transfer for the biosynthesis of molybdopterin.
  Evidence for the pathway: by sequence model
